Automatic matches of the figure's words to Homo sapiens gene names (unchecked): IGF1R, IGF1, BCL2, KRAS

Caption: The green rectangles and blue circles represent the high-risk genes and their regulatory miRNAs respectively. The lines between them show the downregulation of miRNA to genes. The ‘on-off’ symbols sited on the line mean the miRSNPs within miRNA target sites. The peripheral large circles or rectangles denote the pathways that miRSNPs may influence through their effects on miRNAs' regulations to target genes. The orange stars with number inside beside miRNAs stand for the number of literatures validating the inhibition of miRNA to its target gene in Pubmed database.
Paper: Identifying a Polymorphic ‘Switch’ That Influences miRNAs' Regulation of a Myasthenia Gravis Risk Pathway. Lili Yang, et al. PLoS One. 2014;9(8):e104827. PMC4130595, Figure 3
Pathway figure: Identifying a Polymorphic ‘Switch’ That Influences miRNAs' Regulation of a Myasthenia Gravis Risk Pathway
